trimethyloxamine
organism not stated, Comparative Toxicogenomics Database, MeSH C005855

Trimethyloxamine results in increased folding of protein:
- CXCR1 (PMID 16185062)

Interactions in context:
- trimethyloxamine promotes the reaction [CXCL8 protein binds to CXCL8 protein] (PMID 16185062)
- trimethyloxamine promotes the reaction [CXCL8 protein binds to CXCR1 protein] (PMID 16185062)
- FMO3 protein results in increased chemical synthesis of trimethyloxamine (PMID 29856598)
- [FMO3 protein results in increased oxidation of trimethylamine] which results in increased chemical synthesis of trimethyloxamine (PMID 29856598)
- trimethyloxamine promotes the reaction [Botulinum Toxins, Type A results in increased cleavage of SNAP25 protein] (PMID 30016653)

Effects on cell and tissue processes:
- trimethyloxamine results in increased macrophage derived foam cell differentiation (PMID 29856598)
